# PXMP3 protein (gene PXMP3, UniProt A6QLK9, BMDBP02369)

Organism: Bos taurus
Type: enzyme
General function: Involved in protein binding

## Associated metabolites
Zinc